Pathway figure: Schematic representation of N-linked protein glycosylation and O-antigen biosynthesis
Paper: Two distinct but interchangeable mechanisms for flipping of lipid-linked oligosaccharides. Cristina Alaimo, et al. EMBO J. 2006 Mar 8;25(5):967-976. PMC1409731, F1
Candidate Homo sapiens genes, from OCR of the figure and alias matching: RFT1

Caption: Schematic representation of N-linked protein glycosylation and O-antigen biosynthesis. (A) Bacterial N-glycosylation pathway. The oligosaccharide is assembled on the undecaprenyl–P–P carrier by the activity of PglC and additional glycosyltransferases in reactions that occur on the cytoplasmic side of the plasma membrane. The LLO is translocated into the periplasm by the ABC transporter PglK (NBD=nucleotide-binding domain). The oligosaccharyl transferase (OTase) PglB transfers the oligosaccharide to Asn residues of acceptor proteins. (B) Wzy-dependent pathway for O-antigen synthesis in Gram-negative bacteria. The O-antigen subunit is assembled onto undecaprenyl–P–P by the activity of WecA and additional glycosyltransferases in reactions that occur on the cytoplasmic side of the plasma membrane. Lipid-linked O-antigen subunits are translocated by Wzx, polymerized and transferred to the lipid A-core oligosaccharide, that is assembled by an independent pathway. (C) N-glycosylation in eukaryotes. A dolichylpyrophosphate-linked oligosaccharide is assembled on the cytoplasmic side of the ER membrane and then translocated by RFT1 into the ER lumen. Oligosaccharide synthesis is completed before transfer to Asn residues by the OTase. Symbols have been attributed to the sugar residues according to the CFG nomenclature, the symbols for bacillosamine and ramnose have been newly introduced.
